Data on one enzyme class from the literature (BRENDA)

Felux A.-K, F.A.; Spiteller D, S.D.; Klebensberger J, K.J.; Schleheck D, S.D. Entner-Doudoroff pathway for sulfoquinovose degradation in Pseudomonas putida SQ1 (2015), Proc. Natl. Acad. Sci. USA, 112, E4298-E4305.
Organisms: Pseudomonas putida, Pseudomonas putida SQ1
Natural substrates and products: 6-deoxy-6-sulfo-D-glucono-1,5-lactone + H2O -> 6-deoxy-6-sulfo-D-gluconate [Pseudomonas putida]

Enzyme: EC 3.1.1.99: 6-deoxy-6-sulfogluconolactonase.
MetaCyc pathways: sulfoquinovose degradation II
Felux A.-K 2015, Names used: 6-deoxy-6-sulfogluconolactone lactonase [Pseudomonas putida]; SGL lactonase [Pseudomonas putida]